Multitarget Antioxidant NO-Donor Organic Nitrates: A Novel Approach to Overcome Nitrates Tolerance, an Ex Vivo Study
Multitarget Antioxidant NO-Donor Organic Nitrates: A Novel Approach to Overcome Nitrates Tolerance, an Ex Vivo Study. Elisabetta Marini, et al. Antioxidants (Basel). 2022 Jan;11(1):166. PMC8773138, F12

Metabolic pathway hypothesized for compounds 5 and 7.
